RalA downstream regulated genes
Organism: Bos taurus. WikiPathways WP3268.
This pathway was inferred from Homo sapiens pathway WP2290 with a 91.0% conversion rate.
Classified as: Ras family mediated signaling pathway; chronic myeloid leukemia

Downstream genes of RalA signaling pathways, including the Rac-family GTPase-activating protein RLIP (also known as RLIP76 and ralA binding protein 1 (RALBP1)), CDC42(cell division cycle 42), RAC1 (ras-related C3 botulinum toxin substrate 1), RAC2, RAC3, the Y-box transcription factor ZO-1-associated nucleic acidbinding protein (ZONAB, also known as cold shock domain protein A (CSDA)), and two subunits of the exocyst complex, SEC5 (also known as exocyst complex component 2 (EXOC2)) and EXO84 (also known as EXOC8), which are involved in regulating cell proliferation, apoptosis and migration

Steps of the pathway:
- RAS (HRAS, KRAS, NRAS) leads to RALA
- RALA leads to RALBP1
- RALA leads to CSDA (YBX3)
- RALA leads to EXOC8
- RALA leads to EXOC2
- RALBP1 leads to CDC42
- RALBP1 leads to RAC3
- RALBP1 leads to RAC2
- RALBP1 leads to RAC1

Gene products (12): YBX3, EXOC2, EXOC8, RALBP1, CDC42, RAC3, RAC2, RAC1, HRAS, KRAS, NRAS, RALA

References:
- Fei J et al. (2012) miR-181a post-transcriptionally downregulates oncogenic RalA and contributes to growth inhibition and apoptosis in chronic myelogenous leukemia (CML). PLoS One. PMID 22442671